Relations of Homo sapiens RAB7A in Comparative Toxicogenomics Database, through Pathway Commons
This database curates links between chemicals and genes. Its gene-to-gene pairs are inferred by rule, often only because both genes are linked to the same chemical, so the cited papers may not show a direct effect.

RAB7A has its expression controlled by NOG [PMID 27188386].
RAB7A is affected by 5-aza-2'-deoxycytidine [PMID 23300844]; Arsenic Trioxide [PMID 15894607]; Delta(9)-tetrahydrocannabinol [PMID 29691375]; FR900359 [PMID 37730182]; Resveratrol [PMID 23557933]; Zinc deficiency [PMID 18593933]; acrylamide [PMID 32763439]; benzo[a]pyrene [PMID 27901495]; bisphenol A [PMID 25181051, 29275510, 31601247, 37567409]; cadmium atom [PMID 35301059]; cadmium dichloride [PMID 33127495]; caffeine [PMID 35688186]; chloropicrin [PMID 26352163]; cisplatin [PMID 21858171, 23300844, 27594783]; copper(II) sulfate [PMID 19549813]; dimethylarsinic acid [PMID 17720352]; dorsomorphin [PMID 27188386]; doxorubicin [PMID 29803840]; hydrogen peroxide [PMID 12419474]; ivermectin [PMID 32959892]; lead(0) [PMID 19921347, 28903495]; methylarsonous acid [PMID 23487506]; nickel atom [PMID 23195993]; phenylmercury acetate [PMID 26272509, 27188386]; piroxicam [PMID 21858171].
RAB7A is affected by ribonucleotide; temozolomide [PMID 31758290]; tert-butyl hydroperoxide [PMID 12419474]; uranium atom [PMID 15672453]; valproic acid [PMID 23179753, 25979313, 26272509, 27188386, 28001369]; zoledronic acid [PMID 28871336].